Compound: D-Man-beta-(1->4)-GlcA-beta-(1->2)-D-Man-alpha-(1->3)-D-Glc-beta-(1->4)-D-Glc-alpha-1-diphospho-ditrans,octacis-undecaprenol
KEGG compound C19857

## Properties
Formula: C85H140O33P2
Exact mass: 1750.8752
Mol weight: 1751.95

## Reactions
GDP-mannose + D-GlcA-beta-(1->2)-D-Man-alpha-(1->3)-D-Glc-beta-(1->4)-D-Glc-alpha-1-diphospho-ditrans,octacis-undecaprenol <=> GDP + D-Man-beta-(1->4)-GlcA-beta-(1->2)-D-Man-alpha-(1->3)-D-Glc-beta-(1->4)-D-Glc-alpha-1-diphospho-ditrans,octacis-undecaprenol (R09734, EC 2.4.1.251)
Phosphoenolpyruvate + D-Man-beta-(1->4)-GlcA-beta-(1->2)-D-Man-alpha-(1->3)-D-Glc-beta-(1->4)-D-Glc-alpha-1-diphospho-ditrans,octacis-undecaprenol <=> 4,6-CH3(COO-)C-D-Man-beta-(1->4)-D-GlcA-beta-(1->2)-D-Man-alpha-(1->3)-D-Glc-beta-(1->4)-D-Glc-alpha-1-diphospho-ditrans,octacis-undecaprenol + Orthophosphate (R09760, EC 2.5.1.95)

## Classification
Lipids > PR  Prenol lipids > PR03 Polyprenols > PR0303 Bactoprenol diphosphates

## Cross-references
PubChem: 135626324
